A biochemical reaction

## Equation
Carbazole + NADPH + H+ + Oxygen <=> 2'-Aminobiphenyl-2,3-diol + NADP+

## Compounds
  NADPH (C00005, C21H30N7O17P3)
  NADP+ (C00006, C21H29N7O17P3)
  Oxygen (C00007, O2)
  H+ (C00080, H)
  Carbazole (C08060, C12H9N)
  2'-Aminobiphenyl-2,3-diol (C08061, C12H11NO2)

## Substrate-product pairs
  NADPH / NADP+ (RC00001)
  Carbazole / 2'-Aminobiphenyl-2,3-diol (RC01370)

## Pathways
  Dioxin degradation (map00621)
  Microbial metabolism in diverse environments (map01120)
  Degradation of aromatic compounds (map01220)

## Modules
  Carbazole degradation, carbazole => 2-oxopent-4-enoate + anthranilate (M00544)

The reaction described above: 9H-carbazole,NADPH:oxygen oxidoreductase (2,3-hydroxylating)
KEGG reaction R09512

## Enzymes
  carbazole 1,9a-dioxygenase (EC 1.14.12.22)

## Orthologs
  carbazole 1,9a-dioxygenase (carAa, K15751)
  carbazole 1,9a-dioxygenase ferredoxin component (carAc, K15752)
  carbazole 1,9a-dioxygenase ferredoxin reductase component (carAd, K15753)

## Comment
  NADH (see R05414)

## Cross-references
  RHEA: 27845
